atrochrysone-2-carbonyl-[acyl-carrier protein] thioesterase
KEGG ortholog K28742
Symbol: TPCB, ACTE
EC: 3.1.2.34

## Functional classification
KEGG Orthology (KO) > Brite Hierarchies > Protein families: metabolism > Polyketide biosynthesis proteins
Enzymes > 3. Hydrolases > 3.1  Acting on ester bonds > 3.1.2  Thioester hydrolases > 3.1.2.34  atrochrysone-2-carbonyl-[acyl-carrier protein] thioesterase
Polyketide biosynthesis proteins > Nonribosomal peptide tailoring proteins > Thioesterase

## Cross-references
COG: COG0491

## References
Throckmorton K et al. Redundant synthesis of a conidial polyketide by two distinct secondary metabolite clusters in Aspergillus fumigatus. Environ Microbiol 18:246-59 (2016) doi:10.1111/1462-2920.13007
